fenugreek seed meal
Mus musculus, Comparative Toxicogenomics Database, MeSH C056164

Interactions in context:
- fenugreek seed meal inhibits the reaction [Dietary Fats results in increased expression of ADAM17 mRNA] (PMID 32768577)
- fenugreek seed meal inhibits the reaction [Dietary Fats results in increased expression of ADAM17 protein] (PMID 32768577)
- fenugreek seed meal inhibits the reaction [Dietary Fats results in decreased expression of ADIPOQ mRNA] (PMID 32768577)
- fenugreek seed meal inhibits the reaction [Dietary Fats results in increased expression of CCL2 mRNA] (PMID 32768577)
- fenugreek seed meal inhibits the reaction [Dietary Fats results in increased expression of IL1B mRNA] (PMID 32768577)
- fenugreek seed meal inhibits the reaction [Dietary Fats results in increased expression of IL6 mRNA] (PMID 32768577)
- fenugreek seed meal inhibits the reaction [Dietary Fats results in increased phosphorylation of JUN protein] (PMID 32768577)
- fenugreek seed meal inhibits the reaction [Dietary Fats results in increased phosphorylation of RELA protein] (PMID 32768577)
- fenugreek seed meal inhibits the reaction [Dietary Fats results in increased expression of RETN mRNA] (PMID 32768577)
- fenugreek seed meal inhibits the reaction [Dietary Fats results in increased expression of RHBDF2 mRNA] (PMID 32768577)
- fenugreek seed meal inhibits the reaction [Dietary Fats results in increased expression of TNF mRNA] (PMID 32768577)

Effects on cell and tissue processes:
- fenugreek seed meal inhibits the reaction [Dietary Fats results in increased adipose tissue development], in Adipose Tissue (PMID 32768577)
